4'-chloroflavone
Homo sapiens, Comparative Toxicogenomics Database, MeSH C083064

4'-chloroflavone results in increased expression of mRNA:
- CYP1A1 (PMID 8866830)
